A KEGG ortholog group

## Functional classification
- KEGG Orthology (KO) > Brite Hierarchies > Protein families: genetic information processing > Chromosome and associated proteins
- Chromosome and associated proteins > Eukaryotic type > Centromeric chromatin formation proteins > Kinetochore proteins > KMN network proteins > MIS12 complex

Name of this ortholog: kinetochore-associated protein NSL1
KEGG ortholog K11545
Symbol: NSL1, MIS14, DC8

## Genes in model organisms
- Homo sapiens (human): NSL1
- Mus musculus (house mouse): Nsl1
- Rattus norvegicus (rat): Nsl1
- Danio rerio (zebrafish): nsl1

## References
- Kline SL et al. The human Mis12 complex is required for kinetochore assembly and proper chromosome segregation. J Cell Biol 173:9-17 (2006) doi:10.1083/jcb.200509158
